Padala2017- ERK, PI3K/Akt and Wnt signalling network (PI3K mutated) (BioModels BIOMD0000000652)

Organism: Homo sapiens
Publication: PMID 28367561, PMID 21391741
Annotated as: KEGG map04310, KEGG map04151, KEGG map04010, GO:0000165, GO:0051896, GO:0060828, GO:0043408, PW:0000605

Padala2017- ERK, PI3K/Akt and Wnt signalling network (PI3K mutated)
Crosstalk model of the ERK, Wnt and Akt signalling pathways with mutated PI3K.
This model is described in the article:
Cancerous perturbations within the ERK, PI3K/Akt, and Wnt/?-catenin signaling network constitutively activate inter-pathway positive feedback loops.
Padala RR, Karnawat R, Viswanathan SB, Thakkar AV, Das AB.
Mol Biosyst 2017 May; 13(5): 830-840
Abstract:
Perturbations in molecular signaling pathways are a result of genetic or epigenetic alterations, which may lead to malignant transformation of cells. Despite cellular robustness, specific genetic or epigenetic changes of any gene can trigger a cascade of failures, which result in the malfunctioning of cell signaling pathways and lead to cancer phenotypes. The extent of cellular robustness has a link with the architecture of the network such as feedback and feedforward loops. Perturbation in components within feedback loops causes a transition from a regulated to a persistently activated state and results in uncontrolled cell growth. This work represents the mathematical and quantitative modeling of ERK, PI3K/Akt, and Wnt/?-catenin signaling crosstalk to show the dynamics of signaling responses during genetic and epigenetic changes in cancer. ERK, PI3K/Akt, and Wnt/?-catenin signaling crosstalk networks include both intra and inter-pathway feedback loops which function in a controlled fashion in a healthy cell. Our results show that cancerous perturbations of components such as EGFR, Ras, B-Raf, PTEN, and components of the destruction complex cause extreme fragility in the network and constitutively activate inter-pathway positive feedback loops. We observed that the aberrant signaling response due to the failure of specific network components is transmitted throughout the network via crosstalk, generating an additive effect on cancer growth and proliferation.

Compartments: Cell (size 1) GO:0005623

Species
- APC: initial 96.602; UniProt P25054 APC
- APC_Axin: symbol APCAxin; initial 0.0015; UniProt O15169 AXIN1; UniProt P25054 APC
- APC_Axin_GSK3b: symbol APCAxinGSK3B; initial 0.0076; UniProt O15169 AXIN1; UniProt P25054 APC; UniProt P49841 GSK3B
- APC_bCatenin: symbol APCBCatenin; initial 3.4392; UniProt P35222 CTNNB1; UniProt P25054 APC
- Akt: initial 200; UniProt P31749 AKT1
- Axin: initial 0.0008; UniProt O15169 AXIN1
- bCatenin: symbol BCatenin; initial 42.722; UniProt P35222 CTNNB1
- bRaf: symbol BRaf; initial 200; UniProt P15056 BRAF
- C3G: initial 500; UniProt Q13905 RAPGEF1
- Dsha: initial 0; UniProt O14640 DVL1
- Dshi: initial 100; UniProt O14640 DVL1
- EGF: initial 600; UniProt P01133 EGF
- ERK: initial 260; UniProt P27361 MAPK3
- GSK3b: symbol GSK3B; initial 49.137; UniProt P49841 GSK3B
- MEK: initial 680; UniProt Q02750 MAP2K1
- P90Rsk: initial 60; UniProt Q15418 RPS6KA1
- PI3K: initial 100
- PIP2: initial 700; CHEBI:0018348
- PIP3: initial 0; CHEBI:0016618
- PKCD: initial 0; UniProt Q05655 PRKCD
- PP2A: initial 240; UniProt P67775 PPP2CA
- PTEN: initial 270; UniProt P60484 PTEN
- RKIP: initial 20.909; UniProt P30086 PEBP1
- Raf1: initial 100; UniProt P04049 RAF1
- RafPPtase: initial 60; UniProt P67775 PPP2CA
- Rap1: initial 200; UniProt P62834 RAP1A
- Rap1_Gap: symbol Rap1Gap; initial 12; UniProt P47736 RAP1GAP
- Ras: initial 100; UniProt P01112 HRAS
- Ras_Gap: symbol RasGap; initial 100; UniProt P20936 RASA1
- SOS: initial 100; UniProt Q07889 SOS1
- TCF: initial 6.1879; UniProt Q9UJU2 LEF1
- bCatenin_TCF: symbol TCFBCatenin; initial 8.8121; UniProt Q9UJU2 LEF1; UniProt P35222 CTNNB1
- X: initial 10.263
- boundEGFR: symbol bEGFR; initial 0; UniProt P00533 EGFR; UniProt P01133 EGF
- freeEGFR: symbol fEGFR; initial 300; UniProt P00533 EGFR
- pAPC_pAxin_GSK3b: symbol pAPCpAxinGSK3B; initial 0.0153; UniProt P25054 APC; UniProt O15169 AXIN1; UniProt P49841 GSK3B
- pAPC_pAxin_GSK3b_bCatenin: symbol pAPCpAxinGSK3BBCatenin; initial 0.002; UniProt O15169 AXIN1; UniProt P49841 GSK3B; UniProt P35222 CTNNB1; UniProt P25054 APC
- pAPC_pAxin_GSK3b_pbCatenin: symbol pAPCpAxinGSK3BpBCatenin; initial 0.002; UniProt P35222 CTNNB1; UniProt P49841 GSK3B; UniProt O15169 AXIN1; UniProt P25054 APC
- pAkt: initial 0; UniProt P31749 AKT1
- pbCatenin: symbol pBCatenin; initial 0.9881; UniProt P35222 CTNNB1
- pbRaf: symbol pBRaf; initial 0; UniProt P15056 BRAF
- pC3G: initial 0; UniProt P01024 C3
- pEGFR: initial 0.05; fixed; UniProt P00533 EGFR
- pERK: initial 0; UniProt P28482 MAPK1
- pGSK3b: symbol pGSK3B; initial 0.85544; UniProt P49841 GSK3B
- pMEK: initial 0; UniProt Q02750 MAP2K1
- pP90Rsk: initial 0; UniProt Q15418 RPS6KA1
- pPI3K: initial 0
- pRKIP: initial 0.8619; UniProt P30086 PEBP1
- pRaf1: initial 0; UniProt P04049 RAF1
- pRap1: initial 0; UniProt P62834 RAP1A
- pRas: initial 0; UniProt P62070 RRAS2
- pSOS: initial 0; UniProt Q07889 SOS1
- null: initial 1

Reactions
1. EGFR dephosphorylation: pEGFR <=> freeEGFR
   rate = Cell * Function_for_EGFR_dephosphorylation(V1, Cell)
   GO:0038004
2. Raf1 dephosphorylation (RafPPtase modifier): RafPPtase + pRaf1 <=> RafPPtase + Raf1
   rate = Cell * Function_for_Raf1_dephosphorylation__RafPPtase_modifier(Kcat10a, Km10a, RafPPtase, Cell, pRaf1)
   GO:0000185
3. Raf1 dephosphorylation (pAkt modifier): pAkt + pRaf1 <=> pAkt + Raf1
   rate = Cell * Function_for_Raf1_dephosphorylation__pAkt_modifier(Kcat10b, Km10b, Cell, pAkt, pRaf1)
   GO:0051390
4. MEK phosphorylation (pbRaf modifier): pbRaf + MEK <=> pbRaf + pMEK
   rate = Cell * Function_for_MEK_phosphorylation__pbRaf_modifier(Kcat11a, Km11a, MEK, Cell, pBRaf)
   EC 2.7.11.1, GI:0004709, GO:0000186
5. MEK phosphorylation (pRaf1, pRKIP and RKIP modifiers): pRKIP + pRaf1 + MEK <=> pRKIP + pRaf1 + pMEK
   modifier: RKIP (lowers the rate)
   rate = Cell * Function_for_MEK_phosphorylation__pRaf1__pRKIP_and_RKIP_modifiers(MEK, RKIP, Cell, k11b1, k11b2, pRKIP, pRaf1)
   EC 2.7.11.1, GO:0004709, GO:0000186
6. MEK dephosphorylation (PP2A modifer): pMEK + PP2A <=> MEK + PP2A
   rate = Cell * Function_for_MEK_dephosphorylation__PP2A_modifer(Kcat12, Km12, PP2A, Cell, pMEK)
   GO:0051389
7. ERK phosphorylation (pMEK modifier): pMEK + ERK <=> pMEK + pERK
   rate = Cell * Function_for_ERK_phosphorylation__pMEK_modifier(ERK, Kcat13, Km13, Cell, pMEK)
   EC 2.7.12.2, GO:0000187, GO:0004708
8. ERK dephosphorylation (PP2A modifer): pERK + PP2A <=> ERK + PP2A
   rate = Cell * Function_for_ERK_dephosphorylation__PP2A_modifer(Kcat14, Km14, PP2A, Cell, pERK)
   GO:0000188
9. RKIP phosphorylation (pERK modifier): pERK + RKIP <=> pERK + pRKIP
   rate = Cell * Function_for_RKIP_phosphorylation__pERK_modifier(RKIP, Cell, k15a, pERK, pRKIP)
   GO:0016310
10. RKIP dephosphorylation: pRKIP <=> RKIP
   rate = Cell * Function_for_RKIP_dephosphorylation(V15b, Cell, pRKIP)
   GO:0016311
11. RKIP degradation: RKIP <=> null
   rate = Cell * Function_for_RKIP_degradation(RKIP, Cell, k15c)
   GO:0030163
12. bRaf phosphorylation (pRas modifier): pRas + bRaf <=> pRas + pbRaf
   rate = Cell * Function_for_bRaf_phosphorylation__pRas_modifier(BRaf, Kcat16a, Km16a, Cell, pRas)
   GO:0016310
13. bRaf phosphorylation (pRap1 modifier): pRap1 + bRaf <=> pRap1 + pbRaf
   rate = Cell * Function_for_bRaf_phosphorylation__pRap1_modifier(BRaf, Kcat16b, Km16b, Cell, pRap1)
   GO:0016310
14. P90Rsk dephosphorylation: pP90Rsk <=> P90Rsk
   rate = Cell * Function_for_P90Rsk_dephosphorylation(Cell, k18a, pP90Rsk)
   GO:0016311
15. P90Rsk phosphorylation (pERK modifier): pERK + P90Rsk <=> pERK + pP90Rsk
   rate = Cell * Function_for_P90Rsk_phosphorylation__pERK_modifier(Kcat18b, Km18b, P90Rsk, Cell, pERK)
   GO:0016311
16. PI3K phosphorylation (boundEGFR modifier): boundEGFR + PI3K <=> boundEGFR + pPI3K
   rate = Cell * Function_for_PI3K_phosphorylation__boundEGFR_modifier(Kcat19a, Km19a, PI3K, bEGFR, Cell)
   GO:0016310
17. PI3K phosphorylation (pRas modifier): PI3K <=> pPI3K
   modifier: pRas (raises the rate)
   rate = Cell * Function_for_PI3K_phosphorylation__pRas_modifier(Kcat19b, Km19b, PI3K, Cell, pRas)
   GO:0016310
18. EGFR binding: freeEGFR + EGF <=> boundEGFR
   rate = Cell * Function_for_EGFR_binding(EGF, bEGFR, Cell, fEGFR, k21, k22)
   GO:0070851
19. PIP2 phosphorylated to PIP3: pPI3K + PIP2 <=> pPI3K + PIP3
   rate = Cell * Function_for_PIP2_phosphorylated_to_PIP3(Kcat20, Km20, PIP2, Cell, pPI3K)
   GO:0016310
20. PIP3 dephosphorylated to PIP2: PTEN + PIP3 <=> PTEN + PIP2
   rate = Cell * Function_for_PIP3_dephosphorylated_to_PIP2(Kcat21, Km21, PIP3, PTEN, Cell)
   GO:0016311
21. Akt phosphorylation (PIP3 modifier): PIP3 + Akt <=> PIP3 + pAkt
   rate = Cell * Function_for_Akt_phosphorylation__PIP3_modifier(Akt, Kcat22a, Km22a, PIP3, Cell)
   GO:0016310
22. Akt dephosphorylation : pAkt <=> Akt
   rate = Cell * Function_for_Akt_dephosphorylation(Kcat22b, Km22b, Cell, pAkt)
   GO:0016311
23. C3G phosphorylation (boundEGFR modifier): boundEGFR + C3G <=> boundEGFR + pC3G
   rate = Cell * Function_for_C3G_phosphorylation__boundEGFR_modifier(C3G, Kcat23a, Km23a, bEGFR, Cell)
   GO:0016310
24. C3G dephosphorylation: pC3G <=> C3G
   rate = Cell * Function_for_C3G_dephosphorylation(Cell, k23b, pC3G)
   GO:0016311
25. Rap1 phosphorylation (pC3G modifier): pC3G + Rap1 <=> pC3G + pRap1
   rate = Cell * Function_for_Rap1_phosphorylation__pC3G_modifier(Kcat24, Km24, Rap1, Cell, pC3G)
   GO:0016310
26. Rap1 dephosphorylation (Rap1_GAP modifer): Rap1_Gap + pRap1 <=> Rap1_Gap + Rap1
   rate = Cell * Function_for_Rap1_dephosphorylation__Rap1_GAP_modifer(Kcat25, Km25, Rap1Gap, Cell, pRap1)
   GO:0016311
27. PKCD synthesis: GSK3b <=> GSK3b + PKCD
   rate = Cell * Function_for_PKCD_synthesis(GSK3B, V26a, Cell, k26a)
   GO:0009058
28. PKCD degradation: PKCD <=> null
   rate = Cell * Function_for_PKCD_degradation(PKCD, Cell, k26b)
   GO:0030163
29. GSK3b phosphorylation (pERK modifier): pERK + GSK3b <=> pERK + pGSK3b
   rate = Cell * Function_for_GSK3b_phosphorylation__pERK_modifier(GSK3B, Kcat27a, Cell, pERK)
   GO:0016310
30. GSK3b phosphorylation (pAkt modifier): pAkt + GSK3b <=> pAkt + pGSK3b
   rate = Cell * Function_for_GSK3b_phosphorylation__pAkt_modifier(GSK3B, Kcat27b, Cell, pAkt)
   GO:0016310
31. GSK3b synthesis: RKIP <=> RKIP + GSK3b
   rate = Cell * Function_for_GSK3b_synthesis(RKIP, Cell, k27c)
   GO:0009058
32. GSK3b dephosphorylation: pGSK3b <=> GSK3b
   rate = Cell * Function_for_GSK3b_dephosphorylation(Kcat27d, Cell, pGSK3B)
   GO:0016311
33. Dsh activation: Dshi <=> Dsha
   rate = Cell * Function_for_Dsh_activation(Dshi, W, Cell, k28)
   GO:0072376
34. Dsh deactivation: Dsha <=> Dshi
   rate = Cell * Function_for_Dsh_deactivation(Dsha, Cell, k29)
   GO:2000257
35. freeEGFR degradation: freeEGFR <=> null
   rate = Cell * Function_for_freeEGFR_degradation(Cell, fEGFR, k3)
   GO:0030163
36. APC_Axin_GSK3b complex disassembly (Dsha modifier): Dsha + APC_Axin_GSK3b <=> GSK3b + APC_Axin + Dsha
   rate = Cell * Function_for_APC_Axin_GSK3b_complex_disassembly__Dsha_modifier(APCAxinGSK3B, Dsha, Cell, k30)
   GO:0043624
37. APC_Axin_GSK3b complex formation: APC_Axin + GSK3b <=> APC_Axin_GSK3b
   rate = Cell * Function_for_APC_Axin_GSK3b_complex_formation(APCAxin, APCAxinGSK3B, GSK3B, Cell, k311, k312)
   GO:0005515
38. APC and Axin phosphorylation (in compound): APC_Axin_GSK3b <=> pAPC_pAxin_GSK3b
   rate = Cell * Function_for_APC_and_Axin_phosphorylation__in_compound(APCAxinGSK3B, Cell, k32a)
   GO:0016310
39. APC and Axin dephosphorylation (in compound): pAPC_pAxin_GSK3b <=> APC_Axin_GSK3b
   rate = Cell * Function_for_APC_and_Axin_dephosphorylation__in_compound(Cell, k32b, pAPCpAxinGSK3B)
   GO:0016311
40. APC_Axin complex formation: APC + Axin <=> APC_Axin
   rate = Cell * APC_Axin_complex_formation(APC, APCAxin, Axin, Cell, k33a1, k33a2)
   GO:0005515
41. Axin degradation: Axin <=> null
   rate = Cell * Function_for_Axin_degradation(Axin, Cell, k33b)
   GO:0030163
42. Axin synthesis: bCatenin + bCatenin_TCF <=> bCatenin + bCatenin_TCF + Axin
   rate = Cell * Function_for_Axin_synthesis(BCatenin, TCFBCatenin, Cell, k33c1, k33c2)
   GO:0045727
43. pAPC_pAxin_GSK3b_bCatenin complex formation: bCatenin + pAPC_pAxin_GSK3b <=> pAPC_pAxin_GSK3b_bCatenin
   rate = Cell * Function_for_pAPC_pAxin_GSK3b_bCatenin_complex_formation(BCatenin, Cell, k341, k342, pAPCpAxinGSK3B, pAPCpAxinGSK3BBCatenin)
   GO:0005515
44. bCatenin phosphorylation (in compond): pAPC_pAxin_GSK3b_bCatenin <=> pAPC_pAxin_GSK3b_pbCatenin
   rate = Cell * Function_for_bCatenin_phosphorylation__in_compound(Cell, k35, pAPCpAxinGSK3BBCatenin)
   GO:0016310
45. pAPC_pAxin_GSK3b_pbCatenin complex disassembly: pAPC_pAxin_GSK3b_pbCatenin <=> pbCatenin + pAPC_pAxin_GSK3b
   rate = Cell * Function_for_pAPC_pAxin_GSK3b_pbCatenin_complex_disassembly(Cell, k36, pAPCpAxinGSK3BpBCatenin)
   GO:0043624
46. APC_bCatenin complex formation: bCatenin + APC <=> APC_bCatenin
   rate = Cell * Function_for_APC_bCatenin_complex_formation(APC, APCBCatenin, BCatenin, Cell, k37a1, k37a2)
   GO:0043624
47. bCatenin synthesis: null <=> bCatenin
   rate = Cell * Function_for_bCatenin_synthesis(V37b, Cell)
   GO:0045727
48. bCatenin degradation: bCatenin <=> null
   rate = Cell * Function_for_bCatenin_degradation(BCatenin, Cell, k37c)
   GO:0030163
49. bCatenin_TCF complex binding: TCF + bCatenin <=> bCatenin_TCF
   rate = Cell * Function_for_bCatenin_TCF_complex_binding(BCatenin, TCF, TCFBCatenin, Cell, k381, k382)
   GO:0005515
50. X synthesis: bCatenin_TCF <=> X + bCatenin_TCF
   rate = Cell * Function_for_X_synthesis(Km39, TCFBCatenin, Cell, k39)
   GO:0009058
51. boundEGFR degradation: boundEGFR <=> null
   rate = Cell * Function_for_boundEGFR_degradation(bEGFR, Cell, k4)
   GO:0030163
52. X degradation: X <=> null
   rate = Cell * Function_for_X_degradation(X, Cell, k40)
   GO:0030163
53. pbCatenin degradation: pbCatenin <=> null
   rate = Cell * Function_for_pbCatenin_degradation(Cell, k41, pBCatenin)
   GO:0030163
54. SOS phosphorylation (PKCD. pERK and boundEGFR modifiers) : PKCD + pERK + boundEGFR + SOS <=> PKCD + pERK + boundEGFR + pSOS
   rate = Cell * Function_for_SOS_phosphorylation__PKCD__pERK_and_boundEGFR_modifiers_(PKCD, bEGFR, Cell, k51, k52, k53, k54, pERK)
   GO:0016310
55. SOS dephosphorylation: pSOS <=> SOS
   rate = Cell * Function_for_SOS_dephosphorylation(Cell, k6a, pSOS)
   GO:0016311
56. SOS dephosphorylation (pP90Rsk modifier): pP90Rsk + pSOS <=> pP90Rsk + SOS
   rate = Cell * Function_for_SOS_dephosphorylation__pP90Rsk_modifier(Kcat6b, Km6b, Cell, pP90Rsk, pSOS)
   GO:0016311
57. Ras phosphorylation (pSOS modifier): pSOS + Ras <=> pSOS + pRas
   rate = Cell * Function_for_Ras_phosphorylation__pSOS_modifier(Kcat7, Km7, Ras, Cell, pSOS)
   GO:0016310
58. Ras synthesis: null <=> Ras
   rate = Cell * Function_for_Ras_synthesis(V8a, Cell)
   GO:0045727
59. Ras dephosphorylation (Ras_Gap modifier): Ras_Gap + pRas <=> Ras_Gap + Ras
   rate = Cell * Function_for_Ras_dephosphorylation__Ras_Gap_modifier(Kcat8b, Km8b, RasGap, Cell, pRas)
   GO:0016311
60. Raf1 phosphorylation (pRas modifier): pRas + Raf1 <=> pRas + pRaf1
   rate = Cell * Function_for_Raf1_phosphorylation__pRas_modifier(Kcat9a, Km9a, Raf1, Cell, pRas)
   GO:0016310
61. Raf1 phosphorylation (X modifier): X + Raf1 <=> X + pRaf1
   rate = Cell * Function_for_Raf1_phosphorylation__X_modifier(Km9b, Raf1, W, X, Cell, k9b)
   GO:0016310
62. bRaf dephosphorylation (RafPPtase modifier): RafPPtase + pbRaf <=> RafPPtase + bRaf
   rate = Cell * function_for_bRaf_dephosphorylation(Kcat17a, RafPPtase, pBRaf, Km17a, Cell)
63. bRaf dephosphorylation (pAkt modifier): pAkt + pbRaf <=> pAkt + bRaf
   rate = Cell * function_for_bRaf_dephosphorylation(Kcat17b, pBRaf, pAkt, Km17b, Cell)

Functions
- Function_for_Raf1_phosphorylation__X_modifier(Km9b, Raf1, W, X, Cell, k9b) = k9b * W * X * Raf1 / (Km9b + Raf1) / Cell
- function_for_bRaf_dephosphorylation(Kcat17a, pbRaf, RafPPase, Km17a, volume) = Kcat17a * pbRaf * RafPPase / (Km17a + pbRaf) / volume
- Function_for_EGFR_dephosphorylation(V1, Cell) = V1 / Cell
- Function_for_Raf1_dephosphorylation__RafPPtase_modifier(Kcat10a, Km10a, RafPPtase, Cell, pRaf1) = Kcat10a * RafPPtase * pRaf1 / (pRaf1 + Km10a) / Cell
- Function_for_Raf1_dephosphorylation__pAkt_modifier(Kcat10b, Km10b, Cell, pAkt, pRaf1) = Kcat10b * pAkt * pRaf1 / (pRaf1 + Km10b) / Cell
- Function_for_MEK_phosphorylation__pbRaf_modifier(Kcat11a, Km11a, MEK, Cell, pBRaf) = Kcat11a * pBRaf * MEK / (MEK + Km11a) / Cell
- Function_for_MEK_phosphorylation__pRaf1__pRKIP_and_RKIP_modifiers(MEK, RKIP, Cell, k11b1, k11b2, pRKIP, pRaf1) = k11b1 * pRaf1 * MEK / (1 + ((RKIP - pRKIP) / k11b2)^2) / Cell
- Function_for_MEK_dephosphorylation__PP2A_modifer(Kcat12, Km12, PP2A, Cell, pMEK) = Kcat12 * PP2A * pMEK / (pMEK + Km12) / Cell
- Function_for_ERK_phosphorylation__pMEK_modifier(ERK, Kcat13, Km13, Cell, pMEK) = Kcat13 * pMEK * ERK / (ERK + Km13) / Cell
- Function_for_ERK_dephosphorylation__PP2A_modifer(Kcat14, Km14, PP2A, Cell, pERK) = Kcat14 * PP2A * pERK / (pERK + Km14) / Cell
- Function_for_RKIP_phosphorylation__pERK_modifier(RKIP, Cell, k15a, pERK, pRKIP) = k15a * pERK * (RKIP - pRKIP) / Cell
- Function_for_RKIP_dephosphorylation(V15b, Cell, pRKIP) = V15b * pRKIP / Cell
- Function_for_RKIP_degradation(RKIP, Cell, k15c) = k15c * RKIP / Cell
- Function_for_bRaf_phosphorylation__pRas_modifier(BRaf, Kcat16a, Km16a, Cell, pRas) = Kcat16a * pRas * BRaf / (BRaf + Km16a) / Cell
- Function_for_bRaf_phosphorylation__pRap1_modifier(BRaf, Kcat16b, Km16b, Cell, pRap1) = Kcat16b * pRap1 * BRaf / (BRaf + Km16b) / Cell
- Function_for_P90Rsk_dephosphorylation(Cell, k18a, pP90Rsk) = k18a * pP90Rsk / Cell
- Function_for_P90Rsk_phosphorylation__pERK_modifier(Kcat18b, Km18b, P90Rsk, Cell, pERK) = Kcat18b * pERK * P90Rsk / (P90Rsk + Km18b) / Cell
- Function_for_PI3K_phosphorylation__boundEGFR_modifier(Kcat19a, Km19a, PI3K, bEGFR, Cell) = Kcat19a * bEGFR * PI3K / (PI3K + Km19a) / Cell
- Function_for_PI3K_phosphorylation__pRas_modifier(Kcat19b, Km19b, PI3K, Cell, pRas) = Kcat19b * pRas * PI3K / (PI3K + Km19b) / Cell
- Function_for_EGFR_binding(EGF, bEGFR, Cell, fEGFR, k21, k22) = (k21 * EGF * fEGFR - k22 * bEGFR) / Cell
- Function_for_PIP2_phosphorylated_to_PIP3(Kcat20, Km20, PIP2, Cell, pPI3K) = Kcat20 * pPI3K * PIP2 / (PIP2 + Km20) / Cell
- Function_for_PIP3_dephosphorylated_to_PIP2(Kcat21, Km21, PIP3, PTEN, Cell) = Kcat21 * PTEN * PIP3 / (PIP3 + Km21) / Cell
- Function_for_Akt_phosphorylation__PIP3_modifier(Akt, Kcat22a, Km22a, PIP3, Cell) = Kcat22a * PIP3 * Akt / (Akt + Km22a) / Cell
- Function_for_Akt_dephosphorylation(Kcat22b, Km22b, Cell, pAkt) = Kcat22b * pAkt / (Km22b + pAkt) / Cell
- Function_for_C3G_phosphorylation__boundEGFR_modifier(C3G, Kcat23a, Km23a, bEGFR, Cell) = Kcat23a * bEGFR * C3G / (C3G + Km23a) / Cell
- Function_for_C3G_dephosphorylation(Cell, k23b, pC3G) = k23b * pC3G / Cell
- Function_for_Rap1_phosphorylation__pC3G_modifier(Kcat24, Km24, Rap1, Cell, pC3G) = Kcat24 * pC3G * Rap1 / (Rap1 + Km24) / Cell
- Function_for_Rap1_dephosphorylation__Rap1_GAP_modifer(Kcat25, Km25, Rap1Gap, Cell, pRap1) = Kcat25 * Rap1Gap * pRap1 / (pRap1 + Km25) / Cell
- Function_for_PKCD_synthesis(GSK3B, V26a, Cell, k26a) = V26a / (1 + (GSK3B / k26a)^2.5) / Cell
- Function_for_PKCD_degradation(PKCD, Cell, k26b) = k26b * PKCD / Cell
- Function_for_GSK3b_phosphorylation__pERK_modifier(GSK3B, Kcat27a, Cell, pERK) = Kcat27a * GSK3B * pERK / Cell
- Function_for_GSK3b_phosphorylation__pAkt_modifier(GSK3B, Kcat27b, Cell, pAkt) = Kcat27b * GSK3B * pAkt / Cell
- Function_for_GSK3b_synthesis(RKIP, Cell, k27c) = k27c * RKIP / Cell
- Function_for_GSK3b_dephosphorylation(Kcat27d, Cell, pGSK3B) = Kcat27d * pGSK3B / Cell
- Function_for_Dsh_activation(Dshi, W, Cell, k28) = k28 * Dshi * W / Cell
- Function_for_Dsh_deactivation(Dsha, Cell, k29) = k29 * Dsha / Cell
- Function_for_APC_Axin_GSK3b_complex_disassembly__Dsha_modifier(APCAxinGSK3B, Dsha, Cell, k30) = k30 * Dsha * APCAxinGSK3B / Cell
- Function_for_APC_Axin_GSK3b_complex_formation(APCAxin, APCAxinGSK3B, GSK3B, Cell, k311, k312) = (k311 * GSK3B * APCAxin - k312 * APCAxinGSK3B) / Cell
- Function_for_APC_and_Axin_phosphorylation__in_compound(APCAxinGSK3B, Cell, k32a) = k32a * APCAxinGSK3B / Cell
- Function_for_APC_and_Axin_dephosphorylation__in_compound(Cell, k32b, pAPCpAxinGSK3B) = k32b * pAPCpAxinGSK3B / Cell
- APC_Axin_complex_formation(APC, APCAxin, Axin, Cell, k33a1, k33a2) = (k33a1 * Axin * APC - k33a2 * APCAxin) / Cell
- Function_for_Axin_degradation(Axin, Cell, k33b) = k33b * Axin / Cell
- Function_for_Axin_synthesis(BCatenin, TCFBCatenin, Cell, k33c1, k33c2) = (k33c1 + k33c2 * (TCFBCatenin + BCatenin)) / Cell
- Function_for_pAPC_pAxin_GSK3b_bCatenin_complex_formation(BCatenin, Cell, k341, k342, pAPCpAxinGSK3B, pAPCpAxinGSK3BBCatenin) = (k341 * pAPCpAxinGSK3B * BCatenin - k342 * pAPCpAxinGSK3BBCatenin) / Cell
- Function_for_bCatenin_phosphorylation__in_compound(Cell, k35, pAPCpAxinGSK3BBCatenin) = k35 * pAPCpAxinGSK3BBCatenin / Cell
- Function_for_pAPC_pAxin_GSK3b_pbCatenin_complex_disassembly(Cell, k36, pAPCpAxinGSK3BpBCatenin) = k36 * pAPCpAxinGSK3BpBCatenin / Cell
- Function_for_APC_bCatenin_complex_formation(APC, APCBCatenin, BCatenin, Cell, k37a1, k37a2) = (k37a1 * APC * BCatenin - k37a2 * APCBCatenin) / Cell
- Function_for_bCatenin_synthesis(V37b, Cell) = V37b / Cell
- Function_for_bCatenin_degradation(BCatenin, Cell, k37c) = k37c * BCatenin / Cell
- Function_for_bCatenin_TCF_complex_binding(BCatenin, TCF, TCFBCatenin, Cell, k381, k382) = (k381 * BCatenin * TCF - k382 * TCFBCatenin) / Cell
- Function_for_X_synthesis(Km39, TCFBCatenin, Cell, k39) = k39 * TCFBCatenin^2 / (Km39^2 + TCFBCatenin^2) / Cell
- Function_for_X_degradation(X, Cell, k40) = k40 * X / Cell
- Function_for_pbCatenin_degradation(Cell, k41, pBCatenin) = k41 * pBCatenin / Cell
- Function_for_SOS_phosphorylation__PKCD__pERK_and_boundEGFR_modifiers_(PKCD, bEGFR, Cell, k51, k52, k53, k54, pERK) = (k51 * bEGFR + k52 + k53 * PKCD) / (1 + pERK / k54) / Cell
- Function_for_SOS_dephosphorylation(Cell, k6a, pSOS) = k6a * pSOS / Cell
- Function_for_SOS_dephosphorylation__pP90Rsk_modifier(Kcat6b, Km6b, Cell, pP90Rsk, pSOS) = Kcat6b * pP90Rsk * pSOS / (pSOS + Km6b) / Cell
- Function_for_Ras_phosphorylation__pSOS_modifier(Kcat7, Km7, Ras, Cell, pSOS) = Kcat7 * pSOS * Ras / (Ras + Km7) / Cell
- Function_for_Ras_synthesis(V8a, Cell) = V8a / Cell
- Function_for_Ras_dephosphorylation__Ras_Gap_modifier(Kcat8b, Km8b, RasGap, Cell, pRas) = Kcat8b * RasGap * pRas / (pRas + Km8b) / Cell
- Function_for_Raf1_phosphorylation__pRas_modifier(Kcat9a, Km9a, Raf1, Cell, pRas) = Kcat9a * pRas * Raf1 / (Raf1 + Km9a) / Cell
- Function_for_freeEGFR_degradation(Cell, fEGFR, k3) = k3 * fEGFR / Cell
- Function_for_boundEGFR_degradation(bEGFR, Cell, k4) = k4 * bEGFR / Cell

Parameters
Kcat10a = 0.12633; Kcat10b = 15.1212; Kcat11a = 185.76; Kcat12 = 2.8324; Kcat13 = 9.8537; Kcat14 = 8.8912; Kcat16a = 0.8841; Kcat16b = 0.8841; Kcat17a = 0.12633; Kcat17b = 15.1212; Kcat18b = 0.02137; Kcat19a = 10.6737
Kcat19b = 0.07711; Kcat20 = 4; Kcat21 = 5.5; Kcat22a = 0.33; Kcat22b = 48.667; Kcat23a = 694.73; Kcat24 = 32.344; Kcat25 = 1509.4; Kcat27a = 0.002; Kcat27b = 0.04596; Kcat27d = 0.01541; Kcat6b = 1611.97
Kcat7 = 32.644; Kcat8b = 1509.36; Kcat9a = 0.884096; Km10a = 1061.7; Km10b = 119355; Km11a = 4.7684e+06; Km12 = 518750; Km13 = 1.0073e+06; Km14 = 3.4965e+06; Km16a = 62645; Km16b = 62464.6; Km17a = 1061.71
Km17b = 119355; Km18b = 763523; Km19a = 184912; Km19b = 272056; Km20 = 4; Km21 = 0.08; Km22a = 100; Km22b = 100; Km23a = 6.0861e+06; Km24 = 35954.3; Km25 = 1.4324e+06; Km39 = 15
Km6b = 896896; Km7 = 35954.3; Km8b = 1.43241e+06; Km9a = 62464.6; Km9b = 15; V1 = 100; V15b = 4; V26a = 0.00154; V37b = 0.00705; V8a = 0.0717; W = 0; k11b1 = 1.1167e-05
k11b2 = 120; k15a = 1.3; k15c = 0.00193; k18a = 0.005; k21 = 2.18503e-05; k22 = 0.121008; k23b = 2.5; k26a = 20; k26b = 0.000385; k27c = 0.00015; k28 = 0.003; k29 = 0.003
k3 = 0.00125; k30 = 0.000833; k311 = 0.001515; k312 = 0.01515; k32a = 0.00445; k32b = 0.002217; k33a1 = 0.01667; k33a2 = 0.8333; k33b = 0.002783; k33c1 = 1.37e-06; k33c2 = 1.667e-08; k341 = 0.01667
k342 = 2; k35 = 3.433; k36 = 3.433; k37a1 = 0.01667; k37a2 = 20; k37c = 4.283e-06; k381 = 0.01667; k382 = 0.5; k39 = 0.01; k4 = 0.2; k40 = 0.00025; k41 = 0.00695
k51 = 0.003465; k52 = 3.85e-05; k53 = 0.00028833; k54 = 1.5; k6a = 2.5; k9b = 0.025